decreased reward
Key event 1451, AOP-Wiki

Level of organisation: Individual
Upstream events: decreased dopamine
Downstream events: decreased DNA methylation of tyrosine hydroxylase; decreased methylation of dopamine transporter promoter; decreased dopamine

Part of:
- Epigenetic modification of PPARG leading to adipogenesis (AOP 72, as key event)